A biochemical reaction

[Equation]
Pyrimidine nucleoside + H2O <=> Pyrimidine + D-Ribose + H+

[Compounds]
H2O (C00001, H2O)
H+ (C00080, H)
D-Ribose (C00121, C5H10O5)
Pyrimidine (C00396, C4H4N2)
Pyrimidine nucleoside (C03169, C9H13N2O4)

[Substrate-product pairs]
Pyrimidine / Pyrimidine nucleoside (RC00033)
D-Ribose / Pyrimidine nucleoside (RC00485)

Name of this reaction: pyrimidine-nucleoside ribohydrolase
KEGG reaction R02172

[Enzymes]
ribosylpyrimidine nucleosidase (EC 3.2.2.8)

[Comment]
general reaction

[Cross-references]
RHEA: 56819
